Pathway figure: Interconnections between cilia, aging and Alzheimer’s disease genes
Paper: Cilia interactome with predicted protein–protein interactions reveals connections to Alzheimer’s disease, aging and other neuropsychiatric processes. Kalyani B. Karunakaran, et al. Sci Rep. 2020;10:15629. PMC7515907, F3
Possible Homo sapiens genes, matched automatically to the figure's text: INSR, BAX, TF, NOS3, SOD2, EIF2S1, DHCR24, TPI1, BACE1, BIN1, NPY, IDE, BCL2, BAK1, NFKBIA, TP53BP1, APOE, TNF, HTRA2, CASP3, EGFR, CCDC40, IFT81, VPS4B, IFT140, BBS2, GRB2, DNAH14, VPS37A, RSPH3, DRD2, EEF1A1, BLMH, BBS7, PRNP, TRAP1, DNAH3, PDCD6IP, DNAAF2, BBS4, PDPK1, FOS, TERT, JUN, AR, PKD1, CLU, INS, DYNLT3, IFT54, PTK2B, E2F1, TP53, PAXIP1, SPAG6, PTK2, PMCH, CBY1, VEGFA, IFT57, CDK3, TSG101, RPGRIP1, GATA1, EP300, NR3C1, PSEN2, HT, DNAJB1, MCHR1, PSEN1, CCNA1, DYNLRB2, PPP1CB, RB1, RPA1, SHC1, NPHP1, BBS5, TERF1, STUB1, JAK2, HSPA1A, IFT20, PPARA, DRC7, PTCH1, PRKCA, A2M, BRCA1, PRKCD, PPARG, CDK1, ZMYND10, PLAU, SPAG1, XRCC6, DNAH7, RAD51, RICTOR, ARL13B, LRP2, MDM2, CALM1, ENO1, SLC2A4, GSK3B, HMOX1, IL16
Possible Mus musculus genes, matched automatically to the figure's text: Insr, Bax, Nos3, Sod2, Eif2s1, Dhcr24, Tpi1, Bace1, Bin1, Npy, Ide, Bcl2, Bak1, Nfkbia, Apoe, Tnf, Htra2, Casp3, Egfr, Ccdc40, Ift81, Vps4b, Ift140, Bbs2, Grb2, Dnah14, Vps37a, Drd2, Eef1a1, Blmh, Bbs7, Prnp, Trap1, Dnah3, Pdcd6ip, Dnaaf2, Bbs4, Pdpk1, Fos, Tert, Jun, Ar, Pkd1, Clu, Dynlt3, Ift54, Ptk2b, E2f1, Paxip1, Spag6, Ptk2, Pmch, Cby1, Vegfa, Ift57, Cdk3, Tsg101, Rpgrip1, Gata1, Ep300, Nr3c1, Psen2, Ht, Dnajb1, Mchr1, Psen1, Ccna1, Dynlrb2, Ppp1cb, Rb1, Rpa1, Shc1, Nphp1, Bbs5, Terf1, Stub1, Jak2, ap, Hspa1a, Ift20, Ppara, Drc7, Ptch1, Prkca, A2m, Brca1, Prkcd, Pparg, Cdk1, Zmynd10, Plau, Spag1, Xrcc6, Rad51, Rictor, Arl13b, Lrp2, Mdm2, Calm1, Eno1, Slc2a4, Gsk3b, Hmox1, Il16

Caption: Interconnections between cilia, aging and Alzheimer’s disease genes. Cilia genes are shown as red nodes; AD genes are colored in cyan and aging genes in green. PPIs are shown as edges, where grey edges are known PPIs and red color edges are novel predicted PPIs. Genes with bold labels are involved in the sonic hedgehog (Shh) pathway and those with blue labels are involved in neurogenesis. Note that, in this case, a bold blue-labeled gene indicates a cilia gene with Shh involvement, which is also involved in neurogenesis.
